Type: chemical
Organism: Homo sapiens

Targets:
- [this chemical] up-regulates the activity of AHR by chemical activation. PMID 31995776
- [this chemical] up-regulates the activity of ESR1 by chemical activation. PMID 31995776
- [this chemical] down-regulates the activity of AR by chemical inhibition. PMID 31995776

Regulator: 4,4'-sulfonyldiphenol
Identifier: CHEBI:34372